# Lactosyl ceramide (d18:0)

SwissLipids class SLM:000399780.
Abbreviation: LacCer(d18:0)
Synonyms: N-acyl-beta-D-galactosyl-(1->4)-beta-D-glucosyl-(1<->1)-sphinganine
Parent class: Dihexosyl ceramide; Lactosylceramide
Formula: C31H58NO13R
SMILES: CCCCCCCCCCCCCCC[C@@H](O)[C@H](CO[C@@H]1O[C@H](CO)[C@@H](O[C@@H]2O[C@H](CO)[C@H](O)[C@H](O)[C@H]2O)[C@H](O)[C@H]1O)NC([*])=O
ChEBI: CHEBI:82926
Lipid structures in the class: 85